IPA Core analysis of the Epithelial Adherens Junctions Signaling in SW480 AHCY deficient cells with increased expression of LEF1 protein
Effects of S-Adenosylhomocysteine Hydrolase Downregulation on Wnt Signaling Pathway in SW480 Cells. Ivana Pavičić, et al. Int J Mol Sci. 2023 Nov;24(22). PMC10671441, F4

IPA Core analysis of the Epithelial Adherens Junctions Signaling in SW480 AHCY deficient cells with increased expression of LEF1 protein. The accompanying Table 5 provides valuable insights into the transcriptional alterations observed in pivotal genes associated with epithelial adherens junctions signaling following differential expression analysis such as: CDH1, CDH2, TCF/LEF1. Notably, there are changes in gene expression observed in the TCF/LEF complex, mirroring the patterns seen in the Wnt signaling pathway and the regulation of the epithelial-mesenchymal transition pathway

Text mining of the figure suggests these Homo sapiens genes: AFDN, FARP2, CRK, ARHGEF17, RHOA, NANOS1, NAV2, EGFR, ECT2, ARHGAP35, STK11, IQGAP1, ACTR2, BAIAP2, WAS, WASF1, MAGI2, PTEN, VCL, CDH1, TIAM1, FYN, FER, YAP1, NF2, EGF, HGF, IGF1R, FGF1, FGFR1, TGFB2, CDH2, ZBTB33, SNAI1, SNAI2
